mt-Co2 (MGI:MGI:102503)
Organism: Mus musculus
Type: Gene Ontology causal activity model

Other statements:
- mt-Co2 (located in mitochondrion) [PMID 18614015]